Source: MetaCyc pathway diagram

Processes:
1. chorismate <=> isochorismate
   catalysed by: VibC; isochorismate synthase; MenF (needs or is activated by Mg2+) (inhibited by L-dithiothreitol, N-ethylmaleimide, 2-mercaptoethanol); DhbC; isochorismate synthase [chloroplast]; EntC; PchA; salicylate synthase; MenF
2. H+ + isochorismate + 2-oxoglutarate => CO2 + 2-succinyl-5-enolpyruvoyl-6-hydroxy-3-cyclohexene-1-carboxylate
   catalysed by: AT1G68890 [chloroplast]; 2-succinyl-5-enolpyruvyl-6-hydroxy-3-cyclohexene-1-carboxylate synthase; MenD; MenD (needs or is activated by Mg2+, Mn2+, thiamine diphosphate) (inhibited by tetrahydrothiamine diphosphate)
3. 2-succinyl-5-enolpyruvoyl-6-hydroxy-3-cyclohexene-1-carboxylate => pyruvate + (1R,6R)-6-hydroxy-2-succinylcyclohexa-2,4-diene-1-carboxylate
   catalysed by: AT1G68890 [chloroplast]; MenH
4. (1R,6R)-6-hydroxy-2-succinylcyclohexa-2,4-diene-1-carboxylate => H2O + 2-succinylbenzoate
   catalysed by: MenC; O-succinylbenzoate synthase; AT1G68890 [chloroplast]
5. 2-succinylbenzoate + ATP + coenzyme A => diphosphate + AMP + 4-(2'-carboxyphenyl)-4-oxobutyryl-CoA
   catalysed by: MenE; O-succinylbenzoate-CoA ligase; MenE (needs or is activated by Mg2+) (inhibited by Fe2+, Hg2+, diethylpyrocarbonate)
6. 4-(2'-carboxyphenyl)-4-oxobutyryl-CoA + H+ => H2O + 1,4-dihydroxy-2-naphthoyl-CoA
   catalysed by: MenB; MenB (needs or is activated by hydrogencarbonate) (inhibited by nitrate, 1,4-dihydroxy-2-naphthoyl-CoA)
7. H2O + 1,4-dihydroxy-2-naphthoyl-CoA => H+ + 2-carboxy-1,4-naphthoquinol + coenzyme A
   catalysed by: AT1G68890 [chloroplast]; DHNA-CoA thioesterase [peroxisome]; MenI; 1,4-dihydroxy-2-naphthoyl-CoA hydrolase
8. (2E,6E)-farnesyl diphosphate + 8 IPP => all-trans-undecaprenyl diphosphate + 8 diphosphate
9. H+ + all-trans-undecaprenyl diphosphate + 2-carboxy-1,4-naphthoquinol => CO2 + diphosphate + DMKH2-11
10. DMKH2-11 + SAM => H+ + menaquinol-11 + SAH

Pathway name: superpathway of menaquinol-11 biosynthesis

Identifier: PWY-5897
